Organism: Apiospora montagnei (Sphaeria apiospora)

Member: Arginine-containing cyclodipeptide synthase amaA, gene amaA, UniProt P9WEK1, EC 6.3.2.-
  L-prolyl-tRNA(Pro) + L-arginyl-tRNA(Arg) => cyclo(L-arginyl-L-prolyl) + tRNA(Pro) + tRNA(Arg) + 2 H(+) [RHEA:80423] PMID:36702957
  Function: Arginine-containing cyclodipeptide synthase; part of the cluster that mediates the biosynthesis of a highly modified cyclo-arginine-proline dipeptide (cRP) (PubMed:36702957). Within the pathway, amaA acts as the scaffold-generating enzyme and is responsible for formation of the cyclo-Arg-Pro diketopiperazine (cRW) from L-arginyl-tRNA(Arg) + L-prolyl-tRNA(Pro) (PubMed:36702957). Additional enzymes from the cluster then further modify the cyclo-Arg-Pro diketopiperazine (cRW) scaffold (Probable).
  Evidence for the pathway: experimental (PMID:36702957)

Pathway: Secondary metabolite biosynthesis in Apiospora montagnei (Sphaeria apiospora).
